Caption: Schematic illustration of the role of activity-dependent Ca2+signaling in PACAP-mediated neuroprotection. Activation of PACAP receptors leads to activation of PKA via the classical G-protein-adenylate cyclase (AC)-cAMP: pathway (1). PKA activation causes an increase in synaptic strength and/or neuronal excitability leading to a strong increase in levels of action potential firing which in turn triggers intracellular Ca2+ influx, likely through synaptic receptors (e.g. NMDA receptors) or voltage-gated Ca2+ channels (VGCCs): pathway (2). Activation of long-lasting neuroprotection by PACAP requires induction of gene expression mediated by the transcription factor CREB. CREB phosphorylation on serine-133 can be triggered directly by PKA in an AP firing-independent manner: pathway (3). However, this is insufficient to fully activate CREB-mediated gene expression. A key Ca2+/activity-dependent pathway involves CRTC1 nuclear translocation through activation of the Ca2+-dependent phosphatase calcineurin: pathway (4). Blue arrows and molecules indicate AP firing activity-independent events, while red arrows and molecules highlight the events dependent on AP firing. The pharmacological and genetic inhibitors of the various pathways used in this study are shown in green.
Paper: Pituitary adenylate cyclase-activating peptide induces long-lasting neuroprotection through the induction of activity-dependent signaling via the cyclic AMP response element-binding protein-regulated transcription co-activator 1. Paul S Baxter, et al. J Neurochem. 2011 Aug;118(3):365-378. PMC3557719, Fig. 6
Pathway figure: The role of activity-dependent Ca2+signaling in PACAP-mediated neuroprotection
